Reaction: H(+) (MNXM1) + Benzoyl-L-arginine-amide (MNXM819711) + H2O (WATER) = NH4(+) (MNXM729302) + Benzoyl-L-citrulline-amide (MNXM819710)
Mass and charge balanced.
Compounds:
- H(+) (MNXM1; mnx:PROTON), H, charge 1, SMILES [H+]
- Benzoyl-L-arginine-amide (MNXM819711; sabiorkM:30414), C13H19N5O2, charge 0, SMILES N=C(N)NCCC[C@H](N=C(O)C1=CC=CC=C1)C(=N)O
- H2O (WATER; mnx:WATER), H2O, charge 0, SMILES [H]O[H]
- NH4(+) (MNXM729302; chebi:28938), H4N, charge 1, SMILES [H][N+]([H])([H])[H]
- Benzoyl-L-citrulline-amide (MNXM819710; sabiorkM:30413), C13H18N4O3, charge 0, SMILES N=C(O)NCCC[C@H](N=C(O)C1=CC=CC=C1)C(=N)O

The same reaction in each source database:
- SABIO-RK: H2O + Benzoyl-L-arginine-amide = NH3 + Benzoyl-L-citrulline-amide

Names: protein-arginine deiminase
EC numbers: 3.5.3.15 (protein-arginine deiminase)
Source identifiers: SABIO-RK 14543
MetaNetX MNXR172396
